EC 3.1.1.125: 6-deoxy-6-sulfo-D-galactonolactonase

Reaction catalysed:
- 6-deoxy-6-sulfo-D-galactono-1,5-lactone + H2O = 6-deoxy-6-sulfo-D-galactonate + H(+)
Other names: sulfogalactonolactone lactonase
Comments:
- This enzyme, characterized from the bacterium Paracoccus wurundjeri strain Merri, participates in a sulfofucose degradation pathway.
- cf. EC 3.1.1.99.
Class: Hydrolases (EC 3.-.-.-) > Acting on ester bonds (EC 3.1.-.-) > Carboxylic ester hydrolases (EC 3.1.1.-)
Rhea reactions: 6-deoxy-6-sulfo-D-galactono-1,5-lactone + H2O = 6-deoxy-6-sulfo-D-galactonate + H(+) (RHEA:86347)
Cofactors recorded on its proteins: Ca(2+) (1), Zn(2+) (1)
Pathways recorded on its proteins:
- Carbohydrate degradation (1)

Swiss-Prot proteins (1 in 1 organisms):
- Paracoccus wurundjeri: sfcD (P0DY85)
